cinnamate beta-D-glucosyltransferase
Rhea reaction RHEA:13437

Enzyme classification: EC 2.4.1.177, cinnamate beta-D-glucosyltransferase
Equation: (E)-cinnamate + UDP-alpha-D-glucose = 1-O-(trans-cinnamoyl)-beta-D-glucose + UDP
Left side:
- (E)-cinnamate [trans-cinnamate]: CHEBI:15669; formula C9H7O2, charge -1; SMILES O=C([O-])/C=C/c1ccccc1
- UDP-alpha-D-glucose [UDP-α-D-glucose(2−)]: CHEBI:58885; formula C15H22N2O17P2, charge -2; SMILES O=c1ccn([C@@H]2O[C@H](COP(=O)([O-])OP(=O)([O-])O[C@H]3O[C@H](CO)[C@@H](O)[C@H](O)[C@H]3O)[C@@H](O)[C@H]2O)c(=O)[nH]1
Right side:
- 1-O-(trans-cinnamoyl)-beta-D-glucose [1-O-trans-cinnamoyl-β-D-glucopyranose]: CHEBI:16279; formula C15H18O7, charge 0; SMILES O=C(/C=C/c1ccccc1)O[C@@H]1O[C@H](CO)[C@@H](O)[C@H](O)[C@H]1O
- UDP [UDP(3−)]: CHEBI:58223; formula C9H11N2O12P2, charge -3; SMILES O=c1ccn([C@@H]2O[C@H](COP(=O)([O-])OP(=O)([O-])[O-])[C@@H](O)[C@H]2O)c(=O)[nH]1
Reaction SMILES (left to right): O=C([O-])/C=C/C1=CC=CC=C1.O=C1C=CN([C@@H]2O[C@H](COP(=O)([O-])OP(=O)([O-])O[C@H]3O[C@H](CO)[C@@H](O)[C@H](O)[C@H]3O)[C@@H](O)[C@H]2O)C(=O)N1>>O=C(/C=C/C1=CC=CC=C1)O[C@@H]1O[C@H](CO)[C@@H](O)[C@H](O)[C@H]1O.O=C1C=CN([C@@H]2O[C@H](COP(=O)([O-])OP(=O)([O-])[O-])[C@@H](O)[C@H]2O)C(=O)N1
Status: approved, chemically balanced.
Gene Ontology function: GO:0050412 cinnamate beta-D-glucosyltransferase activity
Cross-references: MetaCyc CINNAMATE-GLUCOSYLTRANSFERASE-RXN; KEGG R02256

Enzymes curated in Swiss-Prot (6 proteins, 3 organisms):
- Arabidopsis thaliana (Mouse-ear cress): UGT84A3, UDP-glycosyltransferase 84A3 (O23401; experimental; PMID:11042211, PMID:11187886); UGT84A4, UDP-glycosyltransferase 84A4 (O23402; experimental; PMID:11187886); UGT84A1, UDP-glycosyltransferase 84A1 (Q5XF20; experimental; PMID:11042211, PMID:11187886)
- Fragaria ananassa (Strawberry) (Fragaria chiloensis x Fragaria virginiana): GT2, Cinnamate beta-D-glucosyltransferase (Q66PF4; experimental; PMID:16443693, PMID:17323078)
- Punica granatum (Pomegranate): UGT84A24, Gallate 1-beta-glucosyltransferase 84A24 (A0A193AU77; experimental; PMID:27227328); UGT84A23, Gallate 1-beta-glucosyltransferase 84A23 (A0A193AUF6; experimental; PMID:27227328)

Literature: PMID:16443693, PMID:6231280, PMID:17323078
